Automatic matches of the figure's words to Homo sapiens gene names (unchecked): IL18, TLR4, CP, UGT1A1, HMGB1, RELA, PPARGC1A, MYC, AHR

Caption: The molecular relationships connecting UGT1A1 to DNA metabolism synthesis, fragmentation and quantity of DNA are indicated with Fx symbols, and the associated Canonical Pathways are indicated with CP symbols. Abbreviations: AHR, aryl hydrocarbon receptor; HMGB1, high-mobility group box protein 1; IL1B, interleukin-1 beta; MYC, v-myc myelocytomatosis viral oncogene homolog; NR1I3, nuclear receptor subfamily 1, group I, member 3; PPARGC1A, peroxisome proliferator –activated receptor gamma coactivator 1 alpha; RELA, v-rel reticuloendotheliosis viral oncogene homolog A (avian); TLR4, Toll-like receptor 4.
Paper: A Genome-Wide Association Study Identifies UGT1A1 as a Regulator of Serum Cell-Free DNA in Young Adults: The Cardiovascular Risk in Young Finns Study. Juulia Jylhävä, et al. PLoS One. 2012;7(4):e35426. PMC3325226, F3
Pathway figure: A Genome-Wide Association Study Identifies UGT1A1 as a Regulator of Serum Cell-Free DNA in Young Adults: The Cardiovascular Risk in Young Finns Study
